Valine Biosynthesis

Organism: Pseudomonas aeruginosa PAO1
Source: PAMDB

Proteins:
Dihydroxy-acid dehydratase (ilvD, PA0353); Ketol-acid reductoisomerase (ilvC, PA4694)

Metabolites:
Carbon dioxide; Oxoglutaric acid; Water; NADP; NADPH; Pyruvic acid; (S)-2-Acetolactate; Hydrogen Ion; Isovaleric acid; L-Valine; (R)-2,3-Dihydroxy-isovalerate; L-Glutamic acid